# IAA7 regulon

Organism: Arabidopsis thaliana
Source: AGRIS AtRegNet

Targets (1):
- PHB (AT2G34710), Homeobox-leucine zipper family protein / lipid-binding START domain-containing protein: direct, Taylor-Teeples et al. 2014, PMID 25533953

Regulator gene: AT3G23050, indole-3-acetic acid 7
